OSI 027
organism not stated, Comparative Toxicogenomics Database, MeSH C568605

OSI 027 results in decreased activity of protein:
- MTOR (PMID 21322566)
